an N(4)-{beta-D-GlcNAc-(1->2)-alpha-D-Man-(1->3)-[beta-D-GlcNAc-(1->4)]-[beta-D-Gal-(1->4)-beta-D-GlcNAc-(1->2)-alpha-D-Man-(1->6)]-beta-D-Man-(1->4)-beta-D-GlcNAc-(1->4)-beta-D-GlcNAc}-L-asparaginyl-[protein] + CMP-N-acetyl-beta-neuraminate = an N(4)-{beta-D-GlcNAc-(1->2)-alpha-D-Man-(1->3)-[beta-D-GlcNAc-(1->4)]-[alpha-Neu5Ac-(2->3)-beta-D-Gal-(1->4)-beta-D-GlcNAc-(1->2)-alpha-D-Man-(1->6)]-beta-D-Man-(1->4)-beta-D-GlcNAc-(1->4)-beta-D-GlcNAc}-L-asparaginyl-[protein] + CMP + H(+)
Rhea reaction RHEA:85231

Left side:
- an N(4)-{beta-D-GlcNAc-(1->2)-alpha-D-Man-(1->3)-[beta-D-GlcNAc-(1->4)]-[beta-D-Gal-(1->4)-beta-D-GlcNAc-(1->2)-alpha-D-Man-(1->6)]-beta-D-Man-(1->4)-beta-D-GlcNAc-(1->4)-beta-D-GlcNAc}-L-asparaginyl-[protein]: GENERIC:20502; reactive part an N(4)-{beta-D-GlcNAc-(1->2)-alpha-D-Man-(1->3)-[beta-D-GlcNAc-(1->4)]-[beta-D-Gal-(1->4)-beta-D-GlcNAc-(1->2)-alpha-D-Man-(1->6)]-beta-D-Man-(1->4)-beta-D-GlcNAc-(1->4)-beta-D-GlcNAc}-L-Asn residue (CHEBI:234194)
- CMP-N-acetyl-beta-neuraminate [CMP-N-acetyl-β-neuraminate(2−)]: CHEBI:57812; formula C20H29N4O16P, charge -2; SMILES CC(=O)N[C@H]1[C@H]([C@H](O)[C@H](O)CO)O[C@](OP(=O)([O-])OC[C@H]2O[C@@H](n3ccc(N)nc3=O)[C@H](O)[C@@H]2O)(C(=O)[O-])C[C@@H]1O
Right side:
- an N(4)-{beta-D-GlcNAc-(1->2)-alpha-D-Man-(1->3)-[beta-D-GlcNAc-(1->4)]-[alpha-Neu5Ac-(2->3)-beta-D-Gal-(1->4)-beta-D-GlcNAc-(1->2)-alpha-D-Man-(1->6)]-beta-D-Man-(1->4)-beta-D-GlcNAc-(1->4)-beta-D-GlcNAc}-L-asparaginyl-[protein]: GENERIC:20530; reactive part an N(4)-{beta-D-GlcNAc-(1->2)-alpha-D-Man-(1->3)-[beta-D-GlcNAc-(1->4)]-[alpha-Neu5Ac-(2->3)-beta-D-Gal-(1->4)-beta-D-GlcNAc-(1->2)-alpha-D-Man-(1->6)]-beta-D-Man-(1->4)-beta-D-GlcNAc-(1->4)-beta-D-GlcNAc}-L-Asn residue (CHEBI:234253)
- CMP [cytidine 5'-monophosphate(2−)]: CHEBI:60377; formula C9H12N3O8P, charge -2; SMILES Nc1ccn([C@@H]2O[C@H](COP(=O)([O-])[O-])[C@@H](O)[C@H]2O)c(=O)n1
- H(+) [hydron]: CHEBI:15378; formula H, charge 1; SMILES [H+]
Reaction SMILES (left to right): *N[C@@H](CC(=O)N[C@@H]1O[C@H](CO)[C@@H](O[C@@H]2O[C@H](CO)[C@@H](O[C@@H]3O[C@H](CO[C@H]4O[C@H](CO)[C@@H](O)[C@H](O)[C@@H]4O[C@@H]4O[C@H](CO)[C@@H](O[C@@H]5O[C@H](CO)[C@H](O)[C@H](O)[C@H]5O)[C@H](O)[C@H]4NC(C)=O)[C@@H](O[C@@H]4O[C@H](CO)[C@@H](O)[C@H](O)[C@H]4NC(C)=O)[C@H](O[C@H]4O[C@H](CO)[C@@H](O)[C@H](O)[C@@H]4O[C@@H]4O[C@H](CO)[C@@H](O)[C@H](O)[C@H]4NC(C)=O)[C@@H]3O)[C@H](O)[C@H]2NC(C)=O)[C@H](O)[C@H]1NC(C)=O)C(*)=O.[H][C@@]1([C@H](O)[C@H](O)CO)O[C@](OP(=O)([O-])OC[C@H]2O[C@@H](N3C=CC(N)=NC3=O)[C@H](O)[C@@H]2O)(C(=O)[O-])C[C@H](O)[C@H]1NC(C)=O>>*N[C@@H](CC(=O)N[C@@H]1O[C@H](CO)[C@@H](O[C@@H]2O[C@H](CO)[C@@H](O[C@@H]3O[C@H](CO[C@H]4O[C@H](CO)[C@@H](O)[C@H](O)[C@@H]4O[C@@H]4O[C@H](CO)[C@@H](O[C@@H]5O[C@H](CO)[C@H](O)[C@H](O[C@]6(C(=O)[O-])C[C@H](O)[C@@H](NC(C)=O)[C@]([H])([C@H](O)[C@H](O)CO)O6)[C@H]5O)[C@H](O)[C@H]4NC(C)=O)[C@@H](O[C@@H]4O[C@H](CO)[C@@H](O)[C@H](O)[C@H]4NC(C)=O)[C@H](O[C@H]4O[C@H](CO)[C@@H](O)[C@H](O)[C@@H]4O[C@@H]4O[C@H](CO)[C@@H](O)[C@H](O)[C@H]4NC(C)=O)[C@@H]3O)[C@H](O)[C@H]2NC(C)=O)[C@H](O)[C@H]1NC(C)=O)C(*)=O.NC1=NC(=O)N([C@@H]2O[C@H](COP(=O)([O-])[O-])[C@@H](O)[C@H]2O)C=C1.[H+]
Status: approved, chemically balanced.

Enzymes curated in Swiss-Prot (1 proteins, 1 organisms):
- Pasteurella multocida: Pm0188, Alpha-2,3-sialyltransferase/sialidase (Q15KI8; experimental; PMID:35872821)

Literature: PMID:35872821
